Transport, Inner Membrane in Escherichia coli ABU 83972 (part 2 of 2)
Subsystem of iECABU_c1320, a genome-scale metabolic model of Escherichia coli ABU 83972. It holds 326 reactions and 231 genes.

reaction | equation | compartment | EC | gene rule | PMID
Glycine betaine transport via proton symport (periplasm) | Glycine betaine [periplasm] + H+ [periplasm] => Glycine betaine [cytosol] + H+ [cytosol] | several | - | proP [ECABU_c46640] | -
Lipoate transport via proton symport (periplasm) | H+ [periplasm] + Lipoate [periplasm] => H+ [cytosol] + Lipoate [cytosol] | several | - | - | -
Sn-Glycerol 2-phosphate transport via ABC system (periplasm) | ATP [cytosol] + Glycerol 2-phosphate [periplasm] + H2O [cytosol] => ADP [cytosol] + Glycerol 2-phosphate [cytosol] + H+ [cytosol] + Phosphate [cytosol] | several | - | ugpA [ECABU_c38820] and ugpB [ECABU_c38830] and ugpC [ECABU_c38800] and ugpE [ECABU_c38810] | -
Sn-Glycerol 3-phosphate transport via ABC system (periplasm) | ATP [cytosol] + Glycerol 3-phosphate [periplasm] + H2O [cytosol] => ADP [cytosol] + Glycerol 3-phosphate [cytosol] + H+ [cytosol] + Phosphate [cytosol] | several | 3.6.3.20 | ugpA [ECABU_c38820] and ugpB [ECABU_c38830] and ugpC [ECABU_c38800] and ugpE [ECABU_c38810] | -
L-Lyxose transport via proton symport (periplasm) | H+ [periplasm] + L-Lyxose [periplasm] => H+ [cytosol] + L-Lyxose [cytosol] | several | - | rhaT [ECABU_c44130] | -
D-Malate transport via proton symport (2 H) (periplasm) | 2 H+ [periplasm] + D-Malate [periplasm] => 2 H+ [cytosol] + D-Malate [cytosol] | several | - | dctA [ECABU_c39670] | -
Glycerol-3-phosphate : phosphate antiporter (periplasm) | Glycerol 3-phosphate [periplasm] + Phosphate [cytosol] => Glycerol 3-phosphate [cytosol] + Phosphate [periplasm] | several | - | glpT [ECABU_c25740] | -
Maltohexaose transport via ABC system (periplasm) | ATP [cytosol] + H2O [cytosol] + Maltohexaose [periplasm] => ADP [cytosol] + H+ [cytosol] + Maltohexaose [cytosol] + Phosphate [cytosol] | several | - | malE [ECABU_c45590] and malF [ECABU_c45580] and malG [ECABU_c45570] and malK [ECABU_c45600] | -
Maltopentaose transport via ABC system (periplasm) | ATP [cytosol] + H2O [cytosol] + Maltopentaose [periplasm] => ADP [cytosol] + H+ [cytosol] + Maltopentaose [cytosol] + Phosphate [cytosol] | several | - | malE [ECABU_c45590] and malF [ECABU_c45580] and malG [ECABU_c45570] and malK [ECABU_c45600] | -
D-glycerate transport via proton symport, reversible (periplasm) | (R)-Glycerate [periplasm] + H+ [periplasm] <=> (R)-Glycerate [cytosol] + H+ [cytosol] | several | - | gudP [ECABU_c30580] or garP [ECABU_c35400] | -
Maltotriose transport via ABC system (periplasm) | ATP [cytosol] + H2O [cytosol] + Maltotriose [periplasm] => ADP [cytosol] + H+ [cytosol] + Maltotriose [cytosol] + Phosphate [cytosol] | several | 3.6.3 | malE [ECABU_c45590] and malF [ECABU_c45580] and malG [ECABU_c45570] and malK [ECABU_c45600] | -
Maltotetraose transport via ABC system (periplasm) | ATP [cytosol] + H2O [cytosol] + Maltotetraose [periplasm] => ADP [cytosol] + H+ [cytosol] + Maltotetraose [cytosol] + Phosphate [cytosol] | several | 3.6.3 | malE [ECABU_c45590] and malF [ECABU_c45580] and malG [ECABU_c45570] and malK [ECABU_c45600] | -
Maltose transport via ABC system (periplasm) | ATP [cytosol] + H2O [cytosol] + Maltose [periplasm] => ADP [cytosol] + H+ [cytosol] + Maltose [cytosol] + Phosphate [cytosol] | several | 3.6.3.19 | malE [ECABU_c45590] and malF [ECABU_c45580] and malG [ECABU_c45570] and malK [ECABU_c45600] | -
Maltose transport via PEP:Pyr PTS (periplasm) | Maltose [periplasm] + Phosphoenolpyruvate [cytosol] => Maltose 6'-phosphate [cytosol] + Pyruvate [cytosol] | several | - | crr [ECABU_c27380] and malX [ECABU_c18730] and ptsH [ECABU_c27360] and ptsI [ECABU_c27370] | -
L-methionine transport via ABC system (periplasm) | ATP [cytosol] + H2O [cytosol] + L-Methionine [periplasm] => ADP [cytosol] + H+ [cytosol] + L-Methionine [cytosol] + Phosphate [cytosol] | several | - | metI [ECABU_c02140] and metN [ECABU_c02150] and metQ [ECABU_c02130] | -
Mannose-6-phosphate transport via phosphate antiport (periplasm) | D-Mannose 6-phosphate [periplasm] + 2 Phosphate [cytosol] => D-Mannose 6-phosphate [cytosol] + 2 Phosphate [periplasm] | several | - | uhpT [ECABU_c41520] | -
D-mannose transport via PEP:Pyr PTS (periplasm) | D-Mannose [periplasm] + Phosphoenolpyruvate [cytosol] => D-Mannose 6-phosphate [cytosol] + Pyruvate [cytosol] | several | - | manX [ECABU_c20760] and manY [ECABU_c20770] and manZ [ECABU_c20780] and ptsH [ECABU_c27360] and ptsI [ECABU_c27370] | -
Glycolate transport via proton symport, reversible (periplasm) | Glycolate [periplasm] + H+ [periplasm] <=> Glycolate [cytosol] + H+ [cytosol] | several | - | glcA [ECABU_c33720] | -
Glycolate transport via sodium symport (periplasm) | Glycolate [periplasm] + Sodium [periplasm] => Glycolate [cytosol] + Sodium [cytosol] | several | - | actP [ECABU_c46120] | -
Melibiose transport in via antiport (periplasm) | H+ [periplasm] + Melibiose [cytosol] => H+ [cytosol] + Melibiose [periplasm] | several | - | sotB [ECABU_c17540] | -
Methanol reversible transport via diffusion (periplasm) | Methanol [periplasm] <=> Methanol [cytosol] | several | - | none (spontaneous) | -
Mannitol transport via PEP:Pyr PTS (periplasm) | D-Mannitol [periplasm] + Phosphoenolpyruvate [cytosol] => D-Mannitol 1-phosphate [cytosol] + Pyruvate [cytosol] | several | - | mtlA [ECABU_c40360] and ptsH [ECABU_c27360] and ptsI [ECABU_c27370] | -
Manganese (Mn+2) transport in via proton symport (periplasm) | H+ [periplasm] + Manganese [periplasm] => H+ [cytosol] + Manganese [cytosol] | several | - | mntH [ECABU_c27130] | -
D-methionine transport via ABC system (periplasm) | ATP [cytosol] + H2O [cytosol] + D-Methionine [periplasm] => ADP [cytosol] + H+ [cytosol] + D-Methionine [cytosol] + Phosphate [cytosol] | several | - | metI [ECABU_c02140] and metN [ECABU_c02150] and metQ [ECABU_c02130] | -
L-methionine S-oxide transport via ABC system (periplasm) | ATP [cytosol] + H2O [cytosol] + L-Methionine Sulfoxide [periplasm] => ADP [cytosol] + H+ [cytosol] + L-Methionine Sulfoxide [cytosol] + Phosphate [cytosol] | several | - | - | -
L-methionine R-oxide transport via ABC system (periplasm) | ATP [cytosol] + H2O [cytosol] + L-methionine-R-sulfoxide [periplasm] => ADP [cytosol] + H+ [cytosol] + L-methionine-R-sulfoxide [cytosol] + Phosphate [cytosol] | several | - | - | -
Methanesulfonate transport via ABC system (periplasm) | ATP [cytosol] + H2O [cytosol] + Methanesulfonate [periplasm] => ADP [cytosol] + H+ [cytosol] + Methanesulfonate [cytosol] + Phosphate [cytosol] | several | - | ssuA [ECABU_c09750] and ssuB [ECABU_c09720] and ssuC [ECABU_c09730] | -
Nicotinic acid uptake (periplasm) | Nicotinate [periplasm] => Nicotinate [cytosol] | several | - | - | -
Phosphatidylethanolamine transport via ABC system (n-C12:0, periplasm) | ATP [cytosol] + H2O [cytosol] + Phosphatidylethanolamine (didodecanoyl, n-C12:0) [cytosol] => ADP [cytosol] + H+ [cytosol] + Phosphatidylethanolamine (didodecanoyl, n-C12:0) [periplasm] + Phosphate [cytosol] | several | - | msbA [ECABU_c09530] | -
Phosphatidylethanolamine transport via ABC system (n-C14:0, periplasm) | ATP [cytosol] + H2O [cytosol] + Phosphatidylethanolamine (ditetradecanoyl, n-C14:0) [cytosol] => ADP [cytosol] + H+ [cytosol] + Phosphatidylethanolamine (ditetradecanoyl, n-C14:0) [periplasm] + Phosphate [cytosol] | several | - | msbA [ECABU_c09530] | -
Orotate transport via proton symport (2 H) (periplasm) | 2 H+ [periplasm] + Orotate [periplasm] => 2 H+ [cytosol] + Orotate [cytosol] | several | - | dctA [ECABU_c39670] | -
Phosphatidylethanolamine transport via ABC system (n-C14:1, periplasm) | ATP [cytosol] + H2O [cytosol] + Phosphatidylethanolamine (ditetradec-7-enoyl, n-C14:1) [cytosol] => ADP [cytosol] + H+ [cytosol] + Phosphatidylethanolamine (ditetradec-7-enoyl, n-C14:1) [periplasm] + Phosphate [cytosol] | several | - | msbA [ECABU_c09530] | -
Phosphatidylethanolamine transport via ABC system (n-C16:0, periplasm) | ATP [cytosol] + H2O [cytosol] + Phosphatidylethanolamine (dihexadecanoyl, n-C16:0) [cytosol] => ADP [cytosol] + H+ [cytosol] + Phosphatidylethanolamine (dihexadecanoyl, n-C16:0) [periplasm] + Phosphate [cytosol] | several | - | msbA [ECABU_c09530] | -
Phosphatidylethanolamine transport via ABC system (n-C16:1, periplasm) | ATP [cytosol] + H2O [cytosol] + Phosphatidylethanolamine (dihexadec-9enoyl, n-C16:1) [cytosol] => ADP [cytosol] + H+ [cytosol] + Phosphatidylethanolamine (dihexadec-9enoyl, n-C16:1) [periplasm] + Phosphate [cytosol] | several | - | msbA [ECABU_c09530] | -
Phosphatidylethanolamine transport via ABC system (n-C18:0, periplasm) | ATP [cytosol] + H2O [cytosol] + Phosphatidylethanolamine (dioctadecanoyl, n-C18:0) [cytosol] => ADP [cytosol] + H+ [cytosol] + Phosphatidylethanolamine (dioctadecanoyl, n-C18:0) [periplasm] + Phosphate [cytosol] | several | - | msbA [ECABU_c09530] | -
Phosphatidylethanolamine transport via ABC system (n-C18:1, periplasm) | ATP [cytosol] + H2O [cytosol] + Phosphatidylethanolamine (dioctadec-11-enoyl, n-C18:1) [cytosol] => ADP [cytosol] + H+ [cytosol] + Phosphatidylethanolamine (dioctadec-11-enoyl, n-C18:1) [periplasm] + Phosphate [cytosol] | several | - | msbA [ECABU_c09530] | -
Phosphatidate transport via ABC system (n-C12:0, periplasm) | ATP [cytosol] + H2O [cytosol] + 1,2-didodecanoyl-sn-glycerol 3-phosphate [cytosol] => ADP [cytosol] + H+ [cytosol] + 1,2-didodecanoyl-sn-glycerol 3-phosphate [periplasm] + Phosphate [cytosol] | several | - | msbA [ECABU_c09530] | -
Phosphatidate transport via ABC system (n-C14:0, periplasm) | ATP [cytosol] + H2O [cytosol] + 1,2-ditetradecanoyl-sn-glycerol 3-phosphate [cytosol] => ADP [cytosol] + H+ [cytosol] + 1,2-ditetradecanoyl-sn-glycerol 3-phosphate [periplasm] + Phosphate [cytosol] | several | - | msbA [ECABU_c09530] | -
Phosphatidate transport via ABC system (n-C14:1, periplasm) | ATP [cytosol] + H2O [cytosol] + 1,2-ditetradec-7-enoyl-sn-glycerol 3-phosphate [cytosol] => ADP [cytosol] + H+ [cytosol] + 1,2-ditetradec-7-enoyl-sn-glycerol 3-phosphate [periplasm] + Phosphate [cytosol] | several | - | msbA [ECABU_c09530] | -
NMN permease (periplasm) | NMN [periplasm] => NMN [cytosol] | several | - | pnuC [ECABU_c07900] | -
Phosphatidate transport via ABC system (n-C16:0, periplasm) | ATP [cytosol] + H2O [cytosol] + 1,2-dihexadecanoyl-sn-glycerol 3-phosphate [cytosol] => ADP [cytosol] + H+ [cytosol] + 1,2-dihexadecanoyl-sn-glycerol 3-phosphate [periplasm] + Phosphate [cytosol] | several | - | msbA [ECABU_c09530] | -
Phosphatidate transport via ABC system (n-C16:1, periplasm) | ATP [cytosol] + H2O [cytosol] + 1,2-dihexadec-9-enoyl-sn-glycerol 3-phosphate [cytosol] => ADP [cytosol] + H+ [cytosol] + 1,2-dihexadec-9-enoyl-sn-glycerol 3-phosphate [periplasm] + Phosphate [cytosol] | several | - | msbA [ECABU_c09530] | -
Phosphatidate transport via ABC system (n-C18:0, periplasm) | ATP [cytosol] + H2O [cytosol] + 1,2-dioctadecanoyl-sn-glycerol 3-phosphate [cytosol] => ADP [cytosol] + H+ [cytosol] + 1,2-dioctadecanoyl-sn-glycerol 3-phosphate [periplasm] + Phosphate [cytosol] | several | - | msbA [ECABU_c09530] | -
Phosphatidate transport via ABC system (n-C18:1, periplasm) | ATP [cytosol] + H2O [cytosol] + 1,2-dioctadec-11-enoyl-sn-glycerol 3-phosphate [cytosol] => ADP [cytosol] + H+ [cytosol] + 1,2-dioctadec-11-enoyl-sn-glycerol 3-phosphate [periplasm] + Phosphate [cytosol] | several | - | msbA [ECABU_c09530] | -
Phenylacetaldehyde reversible transport via proton symport (periplasm) | H+ [periplasm] + Phenylacetaldehyde [periplasm] <=> H+ [cytosol] + Phenylacetaldehyde [cytosol] | several | - | - | -
Phosphatidylglycerol transport via ABC system (n-C12:0, periplasm) | ATP [cytosol] + H2O [cytosol] + Phosphatidylglycerol (didodecanoyl, n-C12:0) [cytosol] => ADP [cytosol] + H+ [cytosol] + Phosphatidylglycerol (didodecanoyl, n-C12:0) [periplasm] + Phosphate [cytosol] | several | - | msbA [ECABU_c09530] | -
NMN transport via NMN glycohydrolase (periplasm) | H2O [cytosol] + NMN [periplasm] => H+ [cytosol] + Nicotinamide [cytosol] + Alpha-D-Ribose 5-phosphate [cytosol] | several | 3.2.2.14 | - | -
Phosphatidylglycerol transport via ABC system (n-C14:0, periplasm) | ATP [cytosol] + H2O [cytosol] + Phosphatidylglycerol (ditetradecanoyl, n-C14:0) [cytosol] => ADP [cytosol] + H+ [cytosol] + Phosphatidylglycerol (ditetradecanoyl, n-C14:0) [periplasm] + Phosphate [cytosol] | several | - | msbA [ECABU_c09530] | -
Phosphatidylglycerol transport via ABC system (n-C14:1, periplasm) | ATP [cytosol] + H2O [cytosol] + Phosphatidylglycerol (ditetradec-7-enoyl, n-C14:1) [cytosol] => ADP [cytosol] + H+ [cytosol] + Phosphatidylglycerol (ditetradec-7-enoyl, n-C14:1) [periplasm] + Phosphate [cytosol] | several | - | msbA [ECABU_c09530] | -
Phosphatidylglycerol transport via ABC system (n-C16:0, periplasm) | ATP [cytosol] + H2O [cytosol] + Phosphatidylglycerol (dihexadecanoyl, n-C16:0) [cytosol] => ADP [cytosol] + H+ [cytosol] + Phosphatidylglycerol (dihexadecanoyl, n-C16:0) [periplasm] + Phosphate [cytosol] | several | - | msbA [ECABU_c09530] | -
Phosphatidylglycerol transport via ABC system (n-C16:1, periplasm) | ATP [cytosol] + H2O [cytosol] + Phosphatidylglycerol (dihexadec-9-enoyl, n-C16:1) [cytosol] => ADP [cytosol] + H+ [cytosol] + Phosphatidylglycerol (dihexadec-9-enoyl, n-C16:1) [periplasm] + Phosphate [cytosol] | several | - | msbA [ECABU_c09530] | -
Phosphatidylglycerol transport via ABC system (n-C18:0, periplasm) | ATP [cytosol] + H2O [cytosol] + Phosphatidylglycerol (dioctadecanoyl, n-C18:0) [cytosol] => ADP [cytosol] + H+ [cytosol] + Phosphatidylglycerol (dioctadecanoyl, n-C18:0) [periplasm] + Phosphate [cytosol] | several | - | msbA [ECABU_c09530] | -
Phosphatidylglycerol transport via ABC system (n-C18:1, periplasm) | ATP [cytosol] + H2O [cytosol] + Phosphatidylglycerol (dioctadec-11-enoyl, n-C18:1) [cytosol] => ADP [cytosol] + H+ [cytosol] + Phosphatidylglycerol (dioctadec-11-enoyl, n-C18:1) [periplasm] + Phosphate [cytosol] | several | - | msbA [ECABU_c09530] | -
Phosphatidylglycerophosphate transport via ABC system (n-C12:0, periplasm) | ATP [cytosol] + H2O [cytosol] + Phosphatidylglycerophosphate (didodecanoyl, n-C12:0) [cytosol] => ADP [cytosol] + H+ [cytosol] + Phosphatidylglycerophosphate (didodecanoyl, n-C12:0) [periplasm] + Phosphate [cytosol] | several | - | msbA [ECABU_c09530] | -
Phosphatidylglycerophosphate transport via ABC system (n-C14:0, periplasm) | ATP [cytosol] + H2O [cytosol] + Phosphatidylglycerophosphate (ditetradecanoyl, n-C14:0) [cytosol] => ADP [cytosol] + H+ [cytosol] + Phosphatidylglycerophosphate (ditetradecanoyl, n-C14:0) [periplasm] + Phosphate [cytosol] | several | - | msbA [ECABU_c09530] | -
Phosphatidylglycerophosphate transport via ABC system (n-C14:1, periplasm) | ATP [cytosol] + H2O [cytosol] + Phosphatidylglycerophosphate (ditetradec-7-enoyl, n-C14:1) [cytosol] => ADP [cytosol] + H+ [cytosol] + Phosphatidylglycerophosphate (ditetradec-7-enoyl, n-C14:1) [periplasm] + Phosphate [cytosol] | several | - | msbA [ECABU_c09530] | -
Phosphatidylglycerophosphate transport via ABC system (n-C16:0, periplasm) | ATP [cytosol] + H2O [cytosol] + Phosphatidylglycerophosphate (dihexadecanoyl, n-C16:0) [cytosol] => ADP [cytosol] + H+ [cytosol] + Phosphatidylglycerophosphate (dihexadecanoyl, n-C16:0) [periplasm] + Phosphate [cytosol] | several | - | msbA [ECABU_c09530] | -
Phosphatidylglycerophosphate transport via ABC system (n-C16:1, periplasm) | ATP [cytosol] + H2O [cytosol] + Phosphatidylglycerophosphate (dihexadec-9-enoyl, n-C16:1) [cytosol] => ADP [cytosol] + H+ [cytosol] + Phosphatidylglycerophosphate (dihexadec-9-enoyl, n-C16:1) [periplasm] + Phosphate [cytosol] | several | - | msbA [ECABU_c09530] | -
Phosphatidylglycerophosphate transport via ABC system (n-C18:0, periplasm) | ATP [cytosol] + H2O [cytosol] + Phosphatidylglycerophosphate (dioctadecanoyl, n-C18:0) [cytosol] => ADP [cytosol] + H+ [cytosol] + Phosphatidylglycerophosphate (dioctadecanoyl, n-C18:0) [periplasm] + Phosphate [cytosol] | several | - | msbA [ECABU_c09530] | -
Phosphatidylglycerophosphate transport via ABC system (n-C18:1, periplasm) | ATP [cytosol] + H2O [cytosol] + Phosphatidylglycerophosphate (dioctadec-11-enoyl, n-C18:1) [cytosol] => ADP [cytosol] + H+ [cytosol] + Phosphatidylglycerophosphate (dioctadec-11-enoyl, n-C18:1) [periplasm] + Phosphate [cytosol] | several | - | msbA [ECABU_c09530] | -
Protoheme transport via ABC system (periplasm) | ATP [cytosol] + H2O [cytosol] + Protoheme [cytosol] => ADP [cytosol] + H+ [cytosol] + Protoheme [periplasm] + Phosphate [cytosol] | several | 3.6.3.41 | ccmA [ECABU_c25350] and ccmB [ECABU_c25340] and ccmC [ECABU_c25330] and ccmD [ECABU_c25320] and ccmE [ECABU_c25310] | -
L-phenylalanine reversible transport via proton symport (periplasm) | H+ [periplasm] + L-Phenylalanine [periplasm] <=> H+ [cytosol] + L-Phenylalanine [cytosol] | several | - | yddG [ECABU_c17070] or aroP [ECABU_c01170] or pheP [ECABU_c06250] | -
Pantothenate sodium symporter (periplasm) | Sodium [periplasm] + (R)-Pantothenate [periplasm] => Sodium [cytosol] + (R)-Pantothenate [cytosol] | several | - | panF [ECABU_c36750] | -
Propanal transport via channel (periplasm) | Propanal [cytosol] <=> Propanal [periplasm] | several | - | - | -
Na+/Propionate symporter (periplasm) | Sodium [periplasm] + Propionate (n-C3:0) [periplasm] => Sodium [cytosol] + Propionate (n-C3:0) [cytosol] | several | - | putP [ECABU_c10440] | -
3-phenylpropionate transport via proton symport, reversible (periplasm) | H+ [periplasm] + Phenylpropanoate [periplasm] <=> H+ [cytosol] + Phenylpropanoate [cytosol] | several | - | hcaT [ECABU_c28420] | -
L-Prolinylglycine (Pro-Gly) transport via ABC system (periplasm) | ATP [cytosol] + H2O [cytosol] + L-Prolinylglycine [periplasm] => ADP [cytosol] + H+ [cytosol] + Phosphate [cytosol] + L-Prolinylglycine [cytosol] | several | - | dppA [ECABU_c39860] and dppB [ECABU_c39850] and dppC [ECABU_c39840] and dppD [ECABU_c39830] and dppF [ECABU_c39820] | -
L-proline transport via ABC system (periplasm) | ATP [cytosol] + H2O [cytosol] + L-Proline [periplasm] => ADP [cytosol] + H+ [cytosol] + Phosphate [cytosol] + L-Proline [cytosol] | several | - | proV [ECABU_c29430] and proW [ECABU_c29440] and proX [ECABU_c29450] | -
L-proline reversible transport via proton symport (periplasm) | H+ [periplasm] + L-Proline [periplasm] <=> H+ [cytosol] + L-Proline [cytosol] | several | - | proP [ECABU_c46640] | -
Na+/Proline-L symporter (periplasm) | Sodium [periplasm] + L-Proline [periplasm] => Sodium [cytosol] + L-Proline [cytosol] | several | - | putP [ECABU_c10440] | -
Quinate transport (periplasm) | Quinate [periplasm] <=> Quinate [cytosol] | several | - | - | -
Putrescine transport via ABC system (periplasm) | ATP [cytosol] + H2O [cytosol] + Putrescine [periplasm] => ADP [cytosol] + H+ [cytosol] + Phosphate [cytosol] + Putrescine [cytosol] | several | 3.6.3.31 | (potF [ECABU_c08950] and potG [ECABU_c08960] and potH [ECABU_c08970] and potI [ECABU_c08980]) or (potA [ECABU_c13400] and potB [ECABU_c13390] and potC [ECABU_c13380] and potD [ECABU_c13370]) or (ydcS [ECABU_c16700] and ydcT [ECABU_c16710] and ydcU [ECABU_c16720] and ydcV [ECABU_c16730]) | -
Putrescine/ornithine antiporter (periplasm) | Ornithine [cytosol] + Putrescine [periplasm] <=> Ornithine [periplasm] + Putrescine [cytosol] | several | - | potE [ECABU_c07430] | -
Arginine/ornithine antiporter (periplasm) | L-Arginine [periplasm] + Ornithine [cytosol] <=> L-Arginine [cytosol] + Ornithine [periplasm] | several | - | ydgI [ECABU_c18010] | -
Arginine/agmatine antiport (periplasm) | Agmatine [cytosol] + L-Arginine [periplasm] <=> Agmatine [periplasm] + L-Arginine [cytosol] | several | - | yjdE [ECABU_c46680] | -
L-arginine transport out via proton antiport (cytoplasm to periplasm) | L-Arginine [cytosol] + H+ [periplasm] => L-Arginine [periplasm] + H+ [cytosol] | several | - | argO [ECABU_c32030] | -
L-arginine transport via ABC system (periplasm) | L-Arginine [periplasm] + ATP [cytosol] + H2O [cytosol] => ADP [cytosol] + L-Arginine [cytosol] + H+ [cytosol] + Phosphate [cytosol] | several | 3.6.3.21 | (argT [ECABU_c26420] and hisM [ECABU_c26390] and hisP [ECABU_c26380] and hisQ [ECABU_c26400]) or (artI [ECABU_c09040] and artJ [ECABU_c09010] and artM [ECABU_c09020] and artP [ECABU_c09050] and artQ [ECABU_c09030]) | -
Ornithine transport via ABC system (periplasm) | ATP [cytosol] + H2O [cytosol] + Ornithine [periplasm] => ADP [cytosol] + H+ [cytosol] + Ornithine [cytosol] + Phosphate [cytosol] | several | 3.6.3.21 | argT [ECABU_c26420] and hisM [ECABU_c26390] and hisP [ECABU_c26380] and hisQ [ECABU_c26400] | -
Putrescine transport in via proton symport | H+ [periplasm] + Putrescine [periplasm] => H+ [cytosol] + Putrescine [cytosol] | several | - | puuP or potE [ECABU_c07430] | -
D-ribose transport via ABC system (periplasm) | ATP [cytosol] + H2O [cytosol] + D-Ribose [periplasm] => ADP [cytosol] + H+ [cytosol] + Phosphate [cytosol] + D-Ribose [cytosol] | several | 3.6.3.17 | (yjfF [ECABU_c47970] and ytfQ [ECABU_c47940] and ytfR [ECABU_c47950] and ytfT [ECABU_c47960]) or (rbsA [ECABU_c42340] and rbsB [ECABU_c42360] and rbsC [ECABU_c42350] and rbsD [ECABU_c42330]) or (alsA [ECABU_c46410] and alsB [ECABU_c46420] and alsC [ECABU_c46400]) | -
Pyridoxamine import | Pyridoxamine [periplasm] => Pyridoxamine [cytosol] | several | - | - | -
L-rhamnose transport via proton symport (periplasm) | H+ [periplasm] + L-Rhamnose [periplasm] => H+ [cytosol] + L-Rhamnose [cytosol] | several | - | rhaT [ECABU_c44130] | -
Pyridoxine import | Pyridoxine [periplasm] => Pyridoxine [cytosol] | several | - | - | -
Pyridoxal import | Pyridoxal [periplasm] => Pyridoxal [cytosol] | several | - | - | -
Shikimate transport in via proton symport (periplasm) | H+ [periplasm] + Shikimate [periplasm] => H+ [cytosol] + Shikimate [cytosol] | several | - | shiA [ECABU_c22510] | -
D-sorbitol transport via PEP:Pyr PTS (periplasm) | Phosphoenolpyruvate [cytosol] + D-Sorbitol [periplasm] => Pyruvate [cytosol] + D-Sorbitol 6-phosphate [cytosol] | several | - | ptsH [ECABU_c27360] and ptsI [ECABU_c27370] and srlA [ECABU_c29720] and srlB [ECABU_c29740] and srlE [ECABU_c29730] | -
L-serine reversible transport via proton symport (periplasm) | H+ [periplasm] + L-Serine [periplasm] <=> H+ [cytosol] + L-Serine [cytosol] | several | - | sdaC [ECABU_c30650] or tdcC [ECABU_c35330] | -
L-serine via sodium symport (periplasm) | Sodium [periplasm] + L-Serine [periplasm] => Sodium [cytosol] + L-Serine [cytosol] | several | - | sstT [ECABU_c35080] | -
Sucrose transport via PEP:Pyr  (periplasm) | Phosphoenolpyruvate [cytosol] + Sucrose [periplasm] => Pyruvate [cytosol] + Sucrose 6-phosphate [cytosol] | several | - | crr [ECABU_c27380] and murP [ECABU_c27480] and ptsH [ECABU_c27360] and ptsI [ECABU_c27370] | -
Sulfoacetate transport via ABC system (periplasm) | ATP [cytosol] + H2O [cytosol] + Sulfoacetate [periplasm] => ADP [cytosol] + H+ [cytosol] + Phosphate [cytosol] + Sulfoacetate [cytosol] | several | - | ssuA [ECABU_c09750] and ssuB [ECABU_c09720] and ssuC [ECABU_c09730] | -
D-tartrate transport via proton symport (3 H) (periplasm) | 3 H+ [periplasm] + D-tartrate [periplasm] => 3 H+ [cytosol] + D-tartrate [cytosol] | several | - | dcuB [ECABU_c46750] | -
Taurine transport via ABC system (periplasm) | ATP [cytosol] + H2O [cytosol] + Taurine [periplasm] => ADP [cytosol] + H+ [cytosol] + Phosphate [cytosol] + Taurine [cytosol] | several | 3.6.3.36 | tauA [ECABU_c04460] and tauB [ECABU_c04470] and tauC [ECABU_c04480] | -
Trehalose transport via PEP:Pyr PTS (periplasm) | Phosphoenolpyruvate [cytosol] + Trehalose [periplasm] => Pyruvate [cytosol] + Alpha,alpha'-Trehalose 6-phosphate [cytosol] | several | 2.7.1.69 | crr [ECABU_c27380] and ptsH [ECABU_c27360] and ptsI [ECABU_c27370] and treB [ECABU_c48060] | -
L-tryptophan reversible transport via proton symport (periplasm) | H+ [periplasm] + L-Tryptophan [periplasm] <=> H+ [cytosol] + L-Tryptophan [cytosol] | several | - | mtr [ECABU_c35720] or tnaB [ECABU_c41920] or yddG [ECABU_c17070] or aroP [ECABU_c01170] | -
L-tyrosine reversible transport via proton symport (periplasm) | H+ [periplasm] + L-Tyrosine [periplasm] <=> H+ [cytosol] + L-Tyrosine [cytosol] | several | - | yddG [ECABU_c17070] or tyrP [ECABU_c21660] or aroP [ECABU_c01170] or pheP [ECABU_c06250] | -
Uridine transport in via proton symport (periplasm) | H+ [periplasm] + Uridine [periplasm] => H+ [cytosol] + Uridine [cytosol] | several | - | nupC [ECABU_c27140] or nupG [ECABU_c32520] | -
Uridine transport in via proton symport (periplasm) | H+ [periplasm] + Uridine [periplasm] <=> H+ [cytosol] + Uridine [cytosol] | several | - | xapB [ECABU_c27260] | -
L-valine transport via ABC system (periplasm) | ATP [cytosol] + H2O [cytosol] + L-Valine [periplasm] => ADP [cytosol] + H+ [cytosol] + Phosphate [cytosol] + L-Valine [cytosol] | several | - | livF [ECABU_c38840] and livG [ECABU_c38850] and livH [ECABU_c38870] and livJ [ECABU_c38900] and livM [ECABU_c38860] | -
L-valine reversible transport via proton symport (periplasm) | H+ [periplasm] + L-Valine [periplasm] <=> H+ [cytosol] + L-Valine [cytosol] | several | - | brnQ [ECABU_c04790] or (ygaH [ECABU_c29490] and ygaZ [ECABU_c29480]) | -
Thiol:disulfide reductase (DsbC) | Protein disulfide isomerase II (oxidized) [periplasm] + Fused thiol:disulfide interchange protein (reduced) [cytosol] => Protein disulfide isomerase II (reduced) [periplasm] + Fused thiol:disulfide interchange protein (oxidized) [cytosol] | several | - | dsbC [ECABU_c31740] and dsbD [ECABU_c46900] | -
Uracil transport in via proton symport (periplasm) | H+ [periplasm] + Uracil [periplasm] => H+ [cytosol] + Uracil [cytosol] | several | - | uraA [ECABU_c27970] | -
Uracil transport in via proton symport (periplasm) | H+ [periplasm] + Uracil [periplasm] <=> H+ [cytosol] + Uracil [cytosol] | several | - | ycdG [ECABU_c10330] | -
Thiol:disulfide reductase (DsbG) | Fused thiol:disulfide interchange protein (reduced) [cytosol] + Periplasmic disulfide isomerase/thiol-disulphide oxidase (oxidized) [periplasm] => Fused thiol:disulfide interchange protein (oxidized) [cytosol] + Periplasmic disulfide isomerase/thiol-disulphide oxidase (reduced) [periplasm] | several | - | dsbD [ECABU_c46900] and dsbG [ECABU_c06550] | -
Urea transport via facilitate diffusion (periplasm) | Urea [periplasm] <=> Urea [cytosol] | several | - | glpF [ECABU_c44330] | -
Xanthine transport in via proton symport (periplasm) | H+ [periplasm] + Xanthine [periplasm] => H+ [cytosol] + Xanthine [cytosol] | several | - | yicE [ECABU_c41130] or ECABU_c31630 | -
Xanthine reversible transport (periplasm) | Xanthine [periplasm] <=> Xanthine [cytosol] | several | - | - | -
Xanthosine transport via proton symport (periplasm) | H+ [periplasm] + Xanthosine [periplasm] <=> H+ [cytosol] + Xanthosine [cytosol] | several | - | xapB [ECABU_c27260] | -
L-xylulose transport in via proton symport (periplasm) | H+ [periplasm] + L-Xylulose [periplasm] => H+ [cytosol] + L-Xylulose [cytosol] | several | - | yiaM [ECABU_c40210] and yiaN [ECABU_c40220] and yiaO [ECABU_c40230] | -
D-xylose transport via ABC system (periplasm) | ATP [cytosol] + H2O [cytosol] + D-Xylose [periplasm] => ADP [cytosol] + H+ [cytosol] + Phosphate [cytosol] + D-Xylose [cytosol] | several | - | xylF [ECABU_c40090] and xylG [ECABU_c40100] and xylH [ECABU_c40110] | -
Thymidine transport in via proton symport (periplasm) | H+ [periplasm] + Thymidine [periplasm] => H+ [cytosol] + Thymidine [cytosol] | several | - | nupC [ECABU_c27140] or nupG [ECABU_c32520] | -
Thymidine transport in via proton symport (periplasm) | H+ [periplasm] + Thymidine [periplasm] <=> H+ [cytosol] + Thymidine [cytosol] | several | - | xapB [ECABU_c27260] | -
Thiamine transport via ABC system (periplasm) | ATP [cytosol] + H2O [cytosol] + Thiamin [periplasm] => ADP [cytosol] + H+ [cytosol] + Phosphate [cytosol] + Thiamin [cytosol] | several | - | thiB [ECABU_c00760] and thiP [ECABU_c00750] and thiQ [ECABU_c00740] | -
4-hydroxy-L-threonine transport | 4-Hydroxy-L-threonine [periplasm] + H+ [periplasm] <=> 4-Hydroxy-L-threonine [cytosol] + H+ [cytosol] | several | - | tdcC [ECABU_c35330] | -
Thymine transport out via proton antiport (periplasm) | H+ [periplasm] + Thymine [cytosol] => H+ [cytosol] + Thymine [periplasm] | several | - | - | -
1-deoxy-d-xyluose transport | 1-deoxy-D-xylulose [periplasm] + H+ [periplasm] => 1-deoxy-D-xylulose [cytosol] + H+ [cytosol] | several | - | - | -
N-Acetyl-D-galactosamine transport via PEP:Pyr PTS  (periplasm) | N-Acetyl-D-galactosamine [periplasm] + Phosphoenolpyruvate [cytosol] => N Acetyl D galactosamine 6 phosphate [cytosol] + Pyruvate [cytosol] | several | - | agaV [ECABU_c35460] and agaW [ECABU_c35470] and agaD1 [ECABU_c35480] and agaF [ECABU_c35490] and nagA2 [ECABU_c35500] | -
L-arabinose transport via ABC system (periplasm) | L-Arabinose [periplasm] + ATP [cytosol] + H2O [cytosol] => ADP [cytosol] + L-Arabinose [cytosol] + H+ [cytosol] + Phosphate [cytosol] | several | 3.6.3.17 | araF [ECABU_c21580] and araG [ECABU_c21570] and araH [ECABU_c21560] | -
L-arabinose transport via proton symport (periplasm) | L-Arabinose [periplasm] + H+ [periplasm] <=> L-Arabinose [cytosol] + H+ [cytosol] | several | - | araE [ECABU_c31390] | -
L-arabinose transport via proton antiport (periplasm) | L-Arabinose [cytosol] + H+ [periplasm] => L-Arabinose [periplasm] + H+ [cytosol] | several | - | sotB [ECABU_c17540] | -
Citrate transport out via proton antiport (periplasm) | Citrate [cytosol] + H+ [periplasm] => Citrate [periplasm] + H+ [cytosol] | several | - | - | -
Citrate transport via succinate antiport (periplasm) | Citrate [periplasm] + Succinate [cytosol] => Citrate [cytosol] + Succinate [periplasm] | several | - | citD1 [ECABU_c06620] | -
Succinate transport via proton symport (2 H) (periplasm) | 2 H+ [periplasm] + Succinate [periplasm] => 2 H+ [cytosol] + Succinate [cytosol] | several | - | dctA [ECABU_c39670] | -
Succinate:aspartate antiporter (periplasm) | L-Aspartate [periplasm] + Succinate [cytosol] => L-Aspartate [cytosol] + Succinate [periplasm] | several | - | dcuA [ECABU_c46920] or dcuB [ECABU_c46750] or dcuC [ECABU_c06750] | - Closed in the default model.
Succintate transport via proton symport (3 H) (periplasm) | 3 H+ [periplasm] + Succinate [periplasm] => 3 H+ [cytosol] + Succinate [cytosol] | several | - | dcuB [ECABU_c46750] or dcuA [ECABU_c46920] | -
Succinate transport out via proton antiport (periplasm) | H+ [periplasm] + Succinate [cytosol] => H+ [cytosol] + Succinate [periplasm] | several | - | - | -
Tartrate/succinate antiporter (periplasm) | Succinate [cytosol] + L-tartrate [periplasm] <=> Succinate [periplasm] + L-tartrate [cytosol] | several | - | ygjE [ECABU_c34820] | -
Succinate:fumarate antiporter (periplasm) | Fumarate [periplasm] + Succinate [cytosol] => Fumarate [cytosol] + Succinate [periplasm] | several | - | dcuB [ECABU_c46750] or dcuC [ECABU_c06750] or dcuA [ECABU_c46920] | - Closed in the default model.
Succinate:malate antiporter (periplasm) | L-Malate [periplasm] + Succinate [cytosol] => L-Malate [cytosol] + Succinate [periplasm] | several | - | dcuA [ECABU_c46920] or dcuB [ECABU_c46750] or dcuC [ECABU_c06750] | - Closed in the default model.
L-malate transport out via proton antiport (periplasm) | H+ [periplasm] + L-Malate [cytosol] => H+ [cytosol] + L-Malate [periplasm] | several | - | - | -
Malate transport via proton symport (2 H) (periplasm) | 2 H+ [periplasm] + L-Malate [periplasm] => 2 H+ [cytosol] + L-Malate [cytosol] | several | - | dctA [ECABU_c39670] | -
Malate transport via proton symport (3 H) (periplasm) | 3 H+ [periplasm] + L-Malate [periplasm] => 3 H+ [cytosol] + L-Malate [cytosol] | several | - | dcuB [ECABU_c46750] or dcuA [ECABU_c46920] | -
Succinate:D-tartrate antiporter (periplasm) | Succinate [cytosol] + D-tartrate [periplasm] => Succinate [periplasm] + D-tartrate [cytosol] | several | - | dcuB [ECABU_c46750] | - Closed in the default model.
Lysine/Cadaverine antiporter (periplasm) | 1,5-Diaminopentane [cytosol] + H+ [periplasm] + L-Lysine [periplasm] => 1,5-Diaminopentane [periplasm] + H+ [cytosol] + L-Lysine [cytosol] | several | - | cadB [ECABU_c46860] | -
L-lysine transport out via proton antiport (cytoplasm to periplasm) | H+ [periplasm] + L-Lysine [cytosol] => H+ [cytosol] + L-Lysine [periplasm] | several | - | argO [ECABU_c32030] | -
L-lysine transport via ABC system (periplasm) | ATP [cytosol] + H2O [cytosol] + L-Lysine [periplasm] => ADP [cytosol] + H+ [cytosol] + L-Lysine [cytosol] + Phosphate [cytosol] | several | 3.6.3.21 | argT [ECABU_c26420] and hisM [ECABU_c26390] and hisP [ECABU_c26380] and hisQ [ECABU_c26400] | -
L-lysine transport in via proton symport (periplasm) | H+ [periplasm] + L-Lysine [periplasm] => H+ [cytosol] + L-Lysine [cytosol] | several | - | lysP [ECABU_c24870] | -
D-carnitine transport via ABC system (periplasm) | ATP [cytosol] + D-Carnitine [periplasm] + H2O [cytosol] => ADP [cytosol] + D-Carnitine [cytosol] + H+ [cytosol] + Phosphate [cytosol] | several | - | proV [ECABU_c29430] and proW [ECABU_c29440] and proX [ECABU_c29450] | -
D-carnitine outward transport (H+ antiport) | D-Carnitine [periplasm] + H+ [periplasm] <=> D-Carnitine [cytosol] + H+ [cytosol] | several | - | proP [ECABU_c46640] | -
L-carnitine/D-carnitine antiporter (periplasm) | D-Carnitine [cytosol] + L-Carnitine [periplasm] => D-Carnitine [periplasm] + L-Carnitine [cytosol] | several | - | caiT [ECABU_c00450] | -
L-cysteine export via ABC system (cytoplasm to periplasm) | ATP [cytosol] + L-Cysteine [cytosol] + H2O [cytosol] => ADP [cytosol] + L-Cysteine [periplasm] + H+ [cytosol] + Phosphate [cytosol] | several | 3.6.3.21 | cydC [ECABU_c09270] and cydD [ECABU_c09280] | -
L-cysteine uptake via ABC system (periplasm) | ATP [cytosol] + L-Cysteine [periplasm] + H2O [cytosol] => ADP [cytosol] + L-Cysteine [cytosol] + H+ [cytosol] + Phosphate [cytosol] | several | 3.6.3.21 | - | -
L-cysteine export via facilitated transport | L-Cysteine [cytosol] => L-Cysteine [periplasm] | several | - | yfiK [ECABU_c28800] or eamA [ECABU_c17650] | -
Formate transport via proton symport (uptake only, periplasm) | Formate [periplasm] + H+ [periplasm] => Formate [cytosol] + H+ [cytosol] | several | - | focA [ECABU_c09420] | -
Formate transport via diffusion (cytoplasm to periplasm) | Formate [cytosol] => Formate [periplasm] | several | - | focA [ECABU_c09420] | -
Glutathione export via ABC system (cytoplasm to periplasm) | ATP [cytosol] + Reduced glutathione [cytosol] + H2O [cytosol] => ADP [cytosol] + Reduced glutathione [periplasm] + H+ [cytosol] + Phosphate [cytosol] | several | - | cydC [ECABU_c09270] and cydD [ECABU_c09280] | -
Reduced glutathione via ABC system (periplasm) | ATP [cytosol] + Reduced glutathione [periplasm] + H2O [cytosol] => ADP [cytosol] + Reduced glutathione [cytosol] + H+ [cytosol] + Phosphate [cytosol] | several | - | gsiA [ECABU_c08700] and gsiB [ECABU_c08710] and gsiC [ECABU_c08720] and gsiD [ECABU_c08730] | -
Lactose transport via proton aniport (periplasm) | H+ [periplasm] + Lactose [cytosol] => H+ [cytosol] + Lactose [periplasm] | several | - | yeiO [ECABU_c25010] or sotB [ECABU_c17540] | -
Lactose transport via proton symport (periplasm) | H+ [periplasm] + Lactose [periplasm] <=> H+ [cytosol] + Lactose [cytosol] | several | - | lacY [ECABU_c04330] | -
Spermidine transport via ABC system (periplasm) | ATP [cytosol] + H2O [cytosol] + Spermidine [periplasm] => ADP [cytosol] + H+ [cytosol] + Phosphate [cytosol] + Spermidine [cytosol] | several | 3.6.3.31 | (potA [ECABU_c13400] and potB [ECABU_c13390] and potC [ECABU_c13380] and potD [ECABU_c13370]) or (ydcS [ECABU_c16700] and ydcT [ECABU_c16710] and ydcU [ECABU_c16720] and ydcV [ECABU_c16730]) | -
Spermidine transport out via proton antiport (periplasm) | H+ [periplasm] + Spermidine [cytosol] => H+ [cytosol] + Spermidine [periplasm] | several | - | mdtI [ECABU_c17950] and mdtJ [ECABU_c17960] | -
L-threonine transport via ABC system (periplasm) | ATP [cytosol] + H2O [cytosol] + L-Threonine [periplasm] => ADP [cytosol] + H+ [cytosol] + Phosphate [cytosol] + L-Threonine [cytosol] | several | - | livF [ECABU_c38840] and livG [ECABU_c38850] and livH [ECABU_c38870] and livJ [ECABU_c38900] and livM [ECABU_c38860] | -
L-threonine efflux transport via proton antiport (periplasm) | H+ [periplasm] + L-Threonine [cytosol] => H+ [cytosol] + L-Threonine [periplasm] | several | - | rhtA [ECABU_c08560] or rhtC [ECABU_c43050] | -
L-threonine reversible transport via proton symport (periplasm) | H+ [periplasm] + L-Threonine [periplasm] <=> H+ [cytosol] + L-Threonine [cytosol] | several | - | tdcC [ECABU_c35330] | -
L-threonine  via sodium symport (periplasm) | Sodium [periplasm] + L-Threonine [periplasm] => Sodium [cytosol] + L-Threonine [cytosol] | several | - | sstT [ECABU_c35080] | -
D-arabinose transport via ABC system (periplasm) | D Arabinose [periplasm] + ATP [cytosol] + H2O [cytosol] => ADP [cytosol] + D Arabinose [cytosol] + H+ [cytosol] + Phosphate [cytosol] | several | - | araF [ECABU_c21580] and araG [ECABU_c21570] and araH [ECABU_c21560] | -
D-arabinose transport via proton antiport (periplasm) | D Arabinose [cytosol] + H+ [periplasm] => D Arabinose [periplasm] + H+ [cytosol] | several | - | sotB [ECABU_c17540] | -
D-arabinose transport via proton symport (periplasm) | D Arabinose [periplasm] + H+ [periplasm] <=> D Arabinose [cytosol] + H+ [cytosol] | several | - | araE [ECABU_c31390] | -